# Breast Carcinoma
Organism: Homo sapiens
Source: DisGeNet, disease

Members (459):
ABCB1, ABCC1, ABCG2, ABL1, ACHE, ACTA2, ACVR1, ADAM10, ADAMTS1, ADAR, AFP, AGR2, AHR, AKAP12, AKT1, AKT2, ALDOA, ALKBH8, ANGPTL4, APC2, APOBEC3A, APOBEC3B, APRT, AR, ARAF, AREG, ARF1, ARHGDIA, ARID1A, ARID1B, ARRDC3, ARTN, ATM, ATP7B, AURKA, BAG1, BAP1, BARD1, BAX, BCAR3, BCHE, BCL2, BCL2A1, BIRC2, BIRC5, BMP2, BMP4, BMPR2, BRAF, BRCA1
BRCA2, BRIP1, BTK, C1QBP, CADM1, CASP7, CASP8, CAT, CAV1, CCL20, CCND1, CCNE1, CCT5, CD109, CD40, CD74, CDA, CDH1, CDH2, CDH5, CDKN1B, CDKN2A, CENPF, CFL1, CHEK1, CHEK2, CLDN1, CLDN4, CLIC1, CLUL1, CMC2, CNR2, COL7A1, COMT, COTL1, CPT1A, CSF1, CSF1R, CSF2, CSF3, CST6, CTNNB1, CTU1, CTU2, CUL5, CXCL12, CXCL2, CXCL3, CXCL8, CXCL9
CXCR4, CYP17A1, CYP19A1, CYP1A1, CYP1B1, CYP24A1, CYP2D6, CYP3A4, DAP3, DDIT3, DEK, DEPP1, DES, DHFR, DIO3, DKK1, DLL1, DLL4, DNMT1, DNMT3A, DNMT3B, DPYD, DSC3, DTX3, DYNC2H1, E2F1, EDNRB, EEF1B2, EEF2, EFEMP1, EFNA1, EGF, EGFR, EIF2S2, EIF6, ELK3, ELP1, ELP3, EMSY, ENO1, EP300, EPB41L3, EPHB4, EPOR, ERBB2, ERBB3, ERBB4, ESR1, ESR2, ESRRA
ETS2, ETV4, EVL, EXO1, EZH2, F3, FABP7, FASN, FBL, FBXW7, FGD5, FGF10, FGF3, FGF4, FGFR1, FGFR2, FHL2, FKBPL, FLNA, FLT1, FN1, FOS, FOXA1, FOXM1, FOXP3, FOXQ1, FST, FTO, GATA3, GDF10, GJA1, GNAI2, GPER1, GPI, GPNMB, GPX1, GPX2, GPX4, GRB7, GSTP1, GUCY1A2, GZMB, H1-2, H2AX, H2BC12, H2BC7, HADHB, HERC2, HES1, HEY1
HEY2, HEYL, HHEX, HIC1, HIF1A, HMMR, HMOX1, HNRNPK, HNRNPL, HNRNPR, HOXB13, HOXB9, HOXD11, HP, HPSE, HRAS, HRG, HSP90AA1, HSPA1B, IBSP, ICAM5, IDO1, IFNB1, IFNG, IGBP1, IGF1, IGF1R, IGFBP5, IGFBP7, IL1B, IL24, IL6, INPP4B, ITSN2, JAG1, JAG2, JUN, KCNH1, KDR, KIT, KLK10, KMT2D, KRAS, KRT14, KRT18, KRT5, KRT8, LAMTOR5, LBX1, LDHAL6B
LDHB, LEF1, LEP, LEPR, LGR6, LIMD2, LLGL1, LLGL2, LOXL2, LPAR1, LSP1, MAL, MAP2K4, MAP2K7, MAP3K1, MAP3K13, MDM2, MDM4, MECOM, MED12, MED28, MEIS1, METTL6, MFGE8, MIF, MKI67, MME, MMP1, MMP14, MMP2, MMP3, MMP9, MRPL13, MRPL19, MRPL9, MRPS22, MRPS23, MRPS28, MRPS7, MST1, MT3, MTDH, MTHFR, MTR, MYH9, NAT2, NCOA1, NCOA2, NCOA3, NCOR1
NDRG1, NDUFS3, NFKBIA, NMBR, NOP9, NOS2, NOS3, NOTCH1, NOTCH2, NOTCH3, NOTCH4, NQO1, NQO2, NR2F1, NR2F6, NRCAM, NRG1, NRIP1, NSD2, NSUN6, NUDT2, OCLN, PABPC1, PAEP, PAK1, PALB2, PARP1, PBRM1, PCDHGB6, PDE2A, PDGFA, PDPK1, PDZK1, PER3, PGR, PHB1, PHGDH, PIK3CA, PIK3CB, PIM1, PIN1, PLA2G4A, PPARGC1B, PPM1D, PPP1R12B, PRC1, PTEN, PTGS1, PTGS2, PTHLH
PTPRD, RAD51, RAD51B, RAD51C, RAD54L, RAF1, RALYL, RARA, RARB, RB1, RB1CC1, RBM3, RECQL, RELA, REPS2, RGS2, RIBC2, RNF115, RNF182, ROR1, RPL23A, RPL31, RPS4X, RPS6, RPS6KB2, RPS7, RPS8, RRAD, RSPO3, RXRB, SERPINB2, SERPINB5, SETBP1, SETD2, SFRP1, SFRP2, SFRP5, SHMT1, SIM1, SIRT1, SLC28A1, SLC2A1, SLC2A10, SLC2A2, SLC2A5, SLC39A6, SLC5A5, SLC67A1, SLCO1B1, SMARCD1
SNAI1, SNAI2, SNCG, SOD2, SPP1, SRC, STARD8, STAT3, STAT5A, STC2, STMN1, SYNE1, SYNJ2, TAFA4, TANK, TBX3, TCL1B, TERT, TFAP2A, TFPI2, TFRC, TGM2, THBS1, THEMIS2, TLE3, TMEM25, TNF, TNFSF10, TNIP1, TOP2A, TOX3, TP53, TP53BP2, TP73, TRERF1, TSG101, TUBB3, TYMS, UBE2C, UMPS, UPK1B, VDR, VEGFB, VEGFC, VIM, VPS39, WNT10B, WT1, WWOX, XRCC2
XRCC3, YAP1, YBX1, ZC3H11A, ZEB1, ZEB2, ZNF365, ZNF366, ZNF432